Pathway figure: Metabolite change data mapped onto the schematic pathway of radish sprouts growth
Paper: Dynamics of Short-Term Metabolic Profiling in Radish Sprouts (Raphanus sativus L.) in Response to Nitrogen Deficiency. Seung-A Baek, et al. Plants (Basel). 2019 Oct;8(10):361. PMC6843509, F4
Candidate Homo sapiens genes, from OCR of the figure and alias matching: TBL1XR1, PAEP

Caption: Metabolite change data mapped onto the schematic pathway of radish sprouts growth. The log 2-fold change (log2 FC) values of metabolite levels in radish sprouts grown under nitrogen deficient condition relative to those under nitrogen sufficient condition on each day. The log2 FC values are represented as a gradient and can be visualized per box on the top right (increased abundance is shown in red and decrease in abundance is shown in green). The gray boxes represent the metabolites that could not be detected. The solid-lines represent a direct link and dotted-lines represent an indirect link between the metabolites. The solid-line arrows show the transfer of metabolites to cell organelles. G6P, Glucose 6-phosphate; F6P, Fructose 6-phosphate; F1,6BP, Fructose 1,6-bisphosphate; 3PG, 3-Phosphoglyceric acid; PEP, 2-Phosphoenolpyruvate; MEP, Mevalonate; MVA, Mevalonic acid; DAI, day after light incubation began.
